# L-Leucyl-L-glutamyl-protein
KEGG compound C21455
Also called: N-Terminal L-leucyl-L-glutamyl-[protein]

Properties:
Formula: C13H22N3O6R(C2H2NOR)n

Reactions:
L-Leucyl-tRNA + L-Glutamyl-protein <=> tRNA(Leu) + L-Leucyl-L-glutamyl-protein (R11547, EC 2.3.2.29)

Cross-references:
PubChem: 329728078
